Epsilcapramine (cpd01588) in ModelSEED biochemistry

formula C6H13NO2, charge 0, mass 131.0; SMILES [NH3+]CCCCCC(=O)[O-]; InChIKey SLXKOJJOQWFEFD-UHFFFAOYSA-N

Synonyms: 6-Aminocaproic acid; 6-Aminohexanoate; 6-Aminohexanoic acid; 6-amino-n-caproate; 6-amino-n-caproic acid; 6-amino-n-hexanoic acid; 6-aminocaproic acid; 6-aminocapronate

KEGG C02378; MetaCyc CPD-884; ChEBI 57826; BiGG 6ax

Formed in:
- H2O + N-(6-Aminohexanoyl)-6-aminohexanoate <=> 2 Epsilcapramine (rxn00044, EC 3.5.1.46)
- H2O + epsilon-Caprolactam <=> Epsilcapramine (rxn03657, EC 3.5.2.-)
- H+ [outside] + Epsilcapramine [outside] <=> H+ [inside] + Epsilcapramine [inside] (rxn12573)
- H2O + 6-aminohexanoate oligomer <=> Epsilcapramine (rxn47381)
- H2O + [N-(6-aminohexanoyl)](n) <=> Epsilcapramine + [N-(6-aminohexanoyl)](n-1) (rxn49197)
Consumed in:
- 2-Oxoglutarate + Epsilcapramine <=> L-Glutamate + 6-Oxohexanoate (rxn03797, EC 2.6.1.-, 2.6.1.af)